# Parastremmatic dwarfism
KEGG disease H02183
Also called: Parastremmatic dysplasia
Category: Congenital malformation

Parastremmatic dwarfism is a rare disorder, caused by TRPV4 mutations. Clinical symptoms include shortening of the trunk because of platyspondyly and scoliosis, as well as flexum deformity in both knees. The term "parastremmatic" is used from the Greek parastremma (distorted limb).

[Genes]
- TRPV4 (transient receptor potential cation channel subfamily V member 4)

[Classification]
- Human diseases in ICD-11 classification > 20 Developmental anomalies > Multiple developmental anomalies or syndromes > LD24  Syndromes with skeletal anomalies as a major feature

[Cross-references]
- ICD-11: LD24.3
- MeSH: C537172
- OMIM: 168400

[References]
- Nishimura G et al. Spondylo-epiphyseal dysplasia, Maroteaux type (pseudo-Morquio syndrome type 2), and parastremmatic dysplasia are caused by TRPV4 mutations. Am J Med Genet A 152A:1443-9 (2010) doi:10.1002/ajmg.a.33414
- Langer LO et al. An unusual bone dysplasia: parastremmatic dwarfism. Am J Roentgenol Radium Ther Nucl Med 110:550-60 (1970) PMID:4992387
